MNXR119005: reaction in the MetaNetX namespace

Reaction: emodin (MNXM11485) + emodin anthrone (MNXM11486) + H(+) (MNXM1) = emodin dianthrone (MNXM11487) + H2O (WATER)
Mass and charge balanced.
EC numbers: 4.2.1

The same reaction in each source database:
- MetaCyc RXN-14896: emodin + emodin anthrone + 2 H+ => emodin dianthrone + H2O
- ModelSEED rxn44893: Emodin + 1,3,8-Trihydroxy-6-methylanthrone = H2O + emodin dianthrone
